slc25a37 (ZFIN:ZDB-GENE-031118-202)
Organism: Danio rerio
Type: Gene Ontology causal activity model

Annotated activities:
- slc25a37 has iron ion transmembrane transporter activity [PMID 16511496]
- slc25a37 acts causally upstream of or within erythrocyte development [PMID 25957689]
- slc25a37 acts causally upstream of or within embryonic hemopoiesis [PMID 21627978]
- slc25a37 acts causally upstream of or within erythrocyte maturation [PMID 16511496]
- slc25a37 acts causally upstream of or within iron import into the mitochondrion [PMID 16511496]
Other statements:
- slc25a37 (located in mitochondrion) [PMID 16511496]